Curated chemical-gene interactions, Comparative Toxicogenomics Database
Organism: Mus musculus

The compound results in decreased expression of protein:
- Irs1, Irs2 (PMID 35568132)

The compound results in decreased phosphorylation of protein:
- Jak2, Stat3 (PMID 35568132)

The compound results in increased cleavage of protein:
- Casp3 (PMID 35568132)

Interactions in context:
- the compound results in decreased phosphorylation of and results in decreased activity of IGF1R protein (PMID 35568132)

Effects on cell and tissue processes:
- the compound results in decreased activation of protein kinase B activity, in Bone Marrow Cells, Cell Line, Transformed (PMID 35568132)
- the compound results in increased negative regulation of cell population proliferation, in Bone Marrow Cells, Cell Line, Transformed (PMID 35568132)
- the compound results in increased negative regulation of receptor signaling pathway via JAK-STAT, in Bone Marrow Cells, Cell Line, Transformed (PMID 35568132)
- the compound results in increased positive regulation of apoptotic process, in Bone Marrow Cells, Cell Line, Transformed (PMID 35568132)
- the compound results in decreased protein phosphorylation, in Bone Marrow Cells, Cell Line, Transformed (PMID 35568132)
- [the compound results in decreased protein phosphorylation] which results in decreased ribosomal protein S6 kinase activity, in Bone Marrow Cells, Cell Line, Transformed (PMID 35568132)

Compound: 3-(8-amino-1-(2-phenylquinolin-7-yl)imidazo(1,5-a)pyrazin-3-yl)-1-methylcyclobutanol (MeSH C551528)
